Schematic summarizing some of the genes and pathways known to influence c-Myc cap-independent translation in multiple myeloma (MM)
Cap-Independent Translation in Hematological Malignancies. Emilie Horvilleur, et al. Front Oncol. 2015;5:293. PMC4685420, F1

Schematic summarizing some of the genes and pathways known to influence c-Myc cap-independent translation in multiple myeloma (MM). Cytokine activation of key signaling pathways, or pathway dysregulation, may affect the levels or activity of IRES trans-activating factors (ITAFs), including YB1 (conditions of low Akt activity). MNK1-mediated phosphorylation of hnRNPA1 and/or RPS25 increases interaction between them and might improve ribosome loading on the c-Myc IRES (). Conventional treatments for MM usually inhibit CAP-dependent translation but their impact on CAP-independent translation is unknown. BMSC, bone marrow stromal cell.

Candidate Homo sapiens genes, from OCR of the figure and alias matching: IGF1, IL6, MTOR, HNRNPA1, RPS25
